PEX14 (peroxisomal biogenesis factor 14)
Signalling relations curated in SPIKE. Organism: Homo sapiens.

Interacts with: PEX13 [PMID 12096124]; TRAP1 [PMID 19197237]; MED8 (IP) [PMID 16169070]; HDAC1 (IP) [PMID 16189514]; HCLS1 (IP) [PMID 16713569]; PEX5 (IP) [PMID 12096124, 16189514]; PEX19 (IP) [PMID 12096124, 16189514]; PEX14 [PMID 12096124]; PEX14 [PMID 12096124]; PEX7 (IP) [PMID 16189514]; SMARCC2 (IP) [PMID 16169070, 16713569]; ZHX1 (IP) [PMID 16169070, 16713569]